Aerobic glycolysis in tumor cells
Metabolic reprogramming in cancer and senescence. Yuzhu Zhang, et al. MedComm (2020). 2025 Mar;6(3). PMC11879902, F3

Aerobic glycolysis in tumor cells. (A) Warburg effect. Cancer cells exhibit a preference for metabolizing glucose to break down pyruvate, even when oxygen is plentiful; a large amount of pyruvate is converted to lactate, that is, aerobic glycolysis; a minimal fraction of pyruvate is transported into the mitochondria for catabolic processes that result in the formation of CO2. Through the course of aerobic glycolysis, 4 mol of ATP is generated from the consumption of 1 mol of glucose. (B) Diagram of aerobic glycolysis signaling pathway in tumor cells. Aerobic glycolysis in tumor cells promotes high levels of HIF‐1 expression and activates multiple pro‐oncogenic signaling pathways; the activation of these signaling pathways upregulates the transcription levels of the pivotal glycolytic enzymes, hexokinase 2, and lactate dehydrogenase A, which in turn promote aerobic glycolysis in tumor cells. This figure is drawn by the Figdraw online platform, thanks to Figdraw (https://www.figdraw. com/static/index.html#/)

Possible Homo sapiens genes, matched automatically to the figure's text: FOXC2, HK2, TIGAR, LDHA
